PGD1 regulon
Saccharomyces cerevisiae S288C, Gene Ontology annotations (SGD)

Regulator gene: S000002993, Pgd1p

Targets (4):
- SSA4 (S000000905), Hsp70 family chaperone SSA4: target of RNA polymerase II core promoter sequence-specific DNA binding, direct assay, during or as part of cellular response to heat, PMID 23447536
- ZPR1 (S000003443), zinc finger-containing protein ZPR1: target of RNA polymerase II core promoter sequence-specific DNA binding, direct assay, during or as part of cellular response to heat, PMID 23447536
- HSP104 (S000003949), chaperone ATPase HSP104: target of RNA polymerase II core promoter sequence-specific DNA binding, direct assay, during or as part of cellular response to heat, PMID 23447536
- HSP82 (S000006161), Hsp90 family chaperone HSP82: target of RNA polymerase II core promoter sequence-specific DNA binding, direct assay, during or as part of cellular response to heat, PMID 23447536
